Tween 80 (cpd13392) in ModelSEED biochemistry

formula C32H60O10, charge 0, mass 604.0; SMILES CCCCCCCCC=CCCCCCCCC(=O)OCCOCC(OCCO)C1OCC(OCCO)C1OCCO; InChIKey HDTIFOGXOGLRCB-UHFFFAOYSA-N

Synonyms: Polysorbate 80; polysorbate 80

KEGG C11625; MetaCyc CPD-3563

Formed in:
- H+ [outside] + Tween 80 [outside] <=> H+ [inside] + Tween 80 [inside] (rxn12538)